# Lenampicillin hydrochloride (JP18)
KEGG drug D01696
Also called: Kbt 1585; Valacillin (TN)

Properties:
Formula: C21H23N3O7S. HCl
Exact mass: 497.1023
Mol weight: 497.95

Efficacy:
Antibacterial, Cell wall biosynthesis inhibitor

Targets:
penicillin binding protein

Pathways of the targets:
Peptidoglycan biosynthesis (ko00550)

Class:
Antibacterial
DG01710  beta-Lactam antibiotic
DG01713  Penicillin skeleton group
DG01480  Penicillin

Classification:
Drug groups > Antibacterial > DG01710  beta-Lactam antibiotic > DG01713  Penicillin skeleton group > DG01480  Penicillin > DG01432  Lenampicillin
Antimicrobials > Antibacterials > Cell wall biosynthesis inhibitor, beta-lactam > Other penicillin
Drugs listed in the Japanese Pharmacopoeia > Chemicals

Comment:
beta-Lactam, penicillin, Semisynthetic penicillin: moderate spectrum penicillin
Chemical structure group: DG01432

Cross-references:
CAS: 80734-02-7
PubChem: 7848759
ChEBI: 32287
LigandBox: D01696
NIKKAJI: J245.495E
